Sucrose
Canis lupus familiaris, Comparative Toxicogenomics Database, MeSH D013395

Effects on cell and tissue processes:
- Sucrose promotes the reaction [Chloroquine results in increased cytoplasmic vesicle], in Madin Darby Canine Kidney Cells (PMID 21156819)
- [Chloroquine co-treated with Sucrose] results in increased intracellular pH elevation, in Madin Darby Canine Kidney Cells, Cytoplasmic Vesicles (PMID 21156819)
- [Chloroquine co-treated with Sucrose] results in increased positive regulation of cell volume, in Madin Darby Canine Kidney Cells (PMID 21156819)
- Sucrose affects xenobiotic transmembrane transport, in Madin Darby Canine Kidney Cells (PMID 21156819)
- [Sucrose affects xenobiotic transmembrane transport] which results in increased import of Chloroquine, in Madin Darby Canine Kidney Cells (PMID 21156819)
